Transcriptome sequencing wide functional analysis of human mesenchymal stem cells in response to TLR4 ligand
Transcriptome sequencing wide functional analysis of human mesenchymal stem cells in response to TLR4 ligand. Sun Hwa Kim, et al. Sci Rep. 2016;6:30311. PMC4957230, F4

(A) Ingenuity® Bioinformatics pathway analysis of gene networks displaying interactions between genes related to antimicrobial response, inflammatory response, cell-to-cell signaling and interaction, cellular movement, and immune cell trafficking that were differentially expressed in TLR4-primed hMSCs. (B) The most highly represented molecular and cellular functions for differentially expressed genes in TLR4-primed hMSCs. (C) The chemotaxis molecules were highly connected, namely, NF-κB complex and PI3K complex, was assessed using the IPA molecule activity predictor.

Automatic matches of the figure's words to Homo sapiens gene names (unchecked): LRIG1, CXCL6, TNFAIP2, TNFSF13B, CCL1, CFB, ISG15, POPDC2, TNIP3, IL15RA, SDC4, USP18, TRIM25, CD274, NINJ1, PIM3, OAS2, BAMBI, SOCS3, TRAF3IP2, SELE, DHX58, IRAK2, PSMB9, TNFAIP8, HLA-F, ERAP2, NLRP3, IRAK3, TAP1, IFIH1, HIVEP3, MAFF, TNIP1, SERPINA1, SPP1, ITGB3, CSF1, LIF, CSF2, CX3CL1, CXCL11, CXCL10, CCL2
